The Synthetic Delivery M13 Phage (SDM13P) Family (TC 1.D.318)

Transporter Classification Database family. Class 1: Channels/Pores; subclass 1.D: Non-Ribosomally Synthesized Channels.

The Synthetic Delivery M13 Phage (SDM13P) Family Several agents, such as antimicrobial peptides and nanomaterials, are highly bactericidal but are also cytotoxic, resulting in major side effects and low clinical utility. IA Chen and her co-workers studied the use of synthetic, non-lytic M13 phages for direct delivery of antimicrobial agents to bacterial cells (Peng et al. 2020). Phage delivery of gold nanoparticles enabled photothermal ablation of bacterial cells, and the host range can be engineered, as demonstrated by a broad-range construct carrying the antimicrobial but nephrotoxic peptide polymyxin B (Peng and Chen 2021). The designs were validated in mouse models of Pseudomonas aeruginosa infection, suggest that engineering phages to deliver antimicrobial agents is a potentially versatile approach to create potent therapeutic agents, and other possibilities exist (Lai et al. 2021). M13 phages also represent an attractive platform for vaccine delivery as natural bionanomaterials (Chen et al. 2025). For example, bifunctional phage particles augment CD40 activation and enhance lymph node-targeted delivery of personalized neoantigen vaccines (Chen et al. 2025).